Equation: thymidine + AMP = dTMP + adenosine
Left side:
- thymidine: CHEBI:17748; formula C10H14N2O5, charge 0; SMILES Cc1cn([C@H]2C[C@H](O)[C@@H](CO)O2)c(=O)[nH]c1=O
- AMP [adenosine 5'-monophosphate(2−)]: CHEBI:456215; formula C10H12N5O7P, charge -2; SMILES Nc1ncnc2c1ncn2[C@@H]1O[C@H](COP(=O)([O-])[O-])[C@@H](O)[C@H]1O
Right side:
- dTMP [dTMP(2−)]: CHEBI:63528; formula C10H13N2O8P, charge -2; SMILES Cc1cn([C@H]2C[C@H](O)[C@@H](COP(=O)([O-])[O-])O2)c(=O)[nH]c1=O
- adenosine: CHEBI:16335; formula C10H13N5O4, charge 0; SMILES Nc1ncnc2c1ncn2[C@@H]1O[C@H](CO)[C@@H](O)[C@H]1O
Reaction SMILES (left to right): CC1=CN([C@H]2C[C@H](O)[C@@H](CO)O2)C(=O)NC1=O.NC1=NC=NC2=C1N=CN2[C@@H]1O[C@H](COP(=O)([O-])[O-])[C@@H](O)[C@H]1O>>CC1=CN([C@H]2C[C@H](O)[C@@H](COP(=O)([O-])[O-])O2)C(=O)NC1=O.NC1=C2N=CN([C@@H]3O[C@H](CO)[C@@H](O)[C@H]3O)C2=NC=N1
Status: approved, chemically balanced.

Literature: PMID:6267178, PMID:6293576

Enzyme classification: EC 2.7.1.114, AMP--thymidine kinase
Gene Ontology function: GO:0047667 AMP-thymidine kinase activity
Cross-references: MetaCyc AMP--THYMIDINE-KINASE-RXN; KEGG R01571
Rhea entry RHEA:14913.
